2-methyl-trans-dienelactone (cpd22760) in ModelSEED biochemistry

formula C7H5O4, charge -1, mass 154.0; SMILES CC1=C/C(=C/C(=O)[O-])OC1=O; InChIKey HXXINAAENBITMD-HYXAFXHYSA-M

MetaCyc CPD-10653

Formed in:
- 4-chloro-2-methyl-cis,cis-muconate <=> Cl- + 2-methyl-trans-dienelactone (rxn25923)
- 3-chloro-5-methyl-muconolactone <=> H+ + Cl- + 2-methyl-trans-dienelactone (rxn41868)